LFY regulon (part 2 of 4)
Arabidopsis thaliana, AGRIS AtRegNet

Regulator gene: AT5G61850, floral meristem identity control protein LEAFY (LFY)

- AT2G04170, TRAF-like family protein: direct
- AT2G04180, pseudo: direct
- OPR3 (AT2G06050), oxophytodienoate-reductase 3: direct
- AT2G06060, pseudo: direct
- AT2G11240, pseudo: direct
- AT2G12461, uncharacterized protein: direct
- AT2G12462, sterile alpha motif (SAM) domain protein: direct
- LCR50 (AT2G12465), low-molecular-weight cysteine-rich 50: direct
- AGP9 (AT2G14890), arabinogalactan protein 9: direct
- AT2G14900, Gibberellin-regulated family protein: direct
- RLP19 (AT2G15080), receptor like protein 19: direct
- KCS8 (AT2G15090), 3-ketoacyl-CoA synthase 8: direct
- FUT5 (AT2G15370), fucosyltransferase 5: direct
- AT2G15380, pseudo: direct
- AT2G15560, Putative endonuclease or glycosyl hydrolase: direct
- ATHM3 (AT2G15570), Thioredoxin superfamily protein: direct
- AT2G15750, pseudo: direct
- AT2G15760, calmodulin-binding protein (DUF1645): direct
- PIP2;8 (AT2G16850), plasma membrane intrinsic protein 2;8: direct
- AT2G16860, GCIP-interacting family protein: direct
- AT2G17055, Toll-Interleukin-Resistance (TIR) domain family protein: direct
- AT2G17060, Disease resistance protein (TIR-NBS-LRR class) family: direct
- Kin3 (AT2G17220), Protein kinase superfamily protein: direct
- AT2G17670, Tetratricopeptide repeat (TPR)-like superfamily protein: direct
- NIP2 (AT2G17730), NEP-interacting protein 2: direct
- NIP1 (AT2G17750), NEP-interacting protein 1: direct
- AT2G17760, Eukaryotic aspartyl protease family protein: direct
- BZIP27 (AT2G17770), basic region/leucine zipper motif 27: direct
- AT2G17975, zinc finger (Ran-binding) family protein: direct
- ATSLY1 (AT2G17980), Sec1/munc18-like (SM) proteins superfamily: direct
- AT2G17990, polyamine-modulated factor 1-binding protein: direct
- AT2G18162: direct
- TLP2 (AT2G18280), tubby like protein 2: direct
- AT2G18400, ribosomal protein L6 family protein: direct
- AT2G18410, elongator complex protein: direct
- HB21 (AT2G18550), homeobox protein 21: direct
- GGPS4 (AT2G18640), geranylgeranyl pyrophosphate synthase 4: direct
- MEE16 (AT2G18650), RING/U-box superfamily protein: direct
- AT2G18890, Protein kinase superfamily protein: direct
- AT2G19120, P-loop containing nucleoside triphosphate hydrolases superfamily protein: direct
- AT2G19130, S-locus lectin protein kinase family protein: direct
- NDL3 (AT2G19620), N-MYC downregulated-like 3: direct
- AT2G19780, Leucine-rich repeat (LRR) family protein: direct
- AT2G19790, SNARE-like superfamily protein: direct
- AT2G19806, pseudo: direct
- OZF1 (AT2G19810), CCCH-type zinc finger family protein: direct
- LBD9 (AT2G19820), LOB domain-containing protein 9: direct
- AT2G19850, transcription repressor: direct
- AT2G20050, protein phosphatase 2C and cyclic nucleotide-binding/kinase domain-containing protein: direct
- AT2G20060, Ribosomal protein L4/L1 family: direct
- AT2G20562, taximin: direct
- GPRI1 (AT2G20570), GBF's pro-rich region-interacting factor 1: direct
- RPN1A (AT2G20580), 26S proteasome regulatory subunit S2 1A: direct
- ULT2 (AT2G20825), Developmental regulator, ULTRAPETALA: direct
- AT2G20830, folic acid binding / transferase: direct
- AT2G21120, magnesium transporter, putative (DUF803): direct
- AT2G21130, Cyclophilin-like peptidyl-prolyl cis-trans isomerase family protein: direct
- AT2G21300, ATP binding microtubule motor family protein: direct
- XK-1 (AT2G21370), xylulose kinase-1: direct
- AT2G21380, Kinesin motor family protein: direct
- RKP (AT2G22010), uncharacterized protein: direct
- AT2G22080, uncharacterized protein: direct
- AT2G22088, uncharacterized protein: direct
- UBA1A (AT2G22090), RNA-binding (RRM/RBD/RNP motifs) family protein: direct
- TPPE (AT2G22190), Haloacid dehalogenase-like hydrolase (HAD) superfamily protein: direct
- AT2G22280, tRNA-Arg: direct
- CYP79B3 (AT2G22330), cytochrome P450, family 79, subfamily B, polypeptide 3: direct
- AT2G22425, Microsomal signal peptidase 12 kDa subunit (SPC12): direct
- AT2G22426, uncharacterized protein: direct
- UCP5 (AT2G22500), uncoupling protein 5: direct
- AT2G22600, RNA-binding KH domain-containing protein: direct
- AT2G22890, Kua-ubiquitin conjugating enzyme hybrid localization domain-containing protein: direct
- AT2G22900, Galactosyl transferase GMA12/MNN10 family protein: direct
- AT2G22905, uncharacterized protein: direct
- SCPL13 (AT2G22980), serine carboxypeptidase-like 13: direct
- SNG1 (AT2G22990), sinapoylglucose 1: direct
- AT2G23067, Putative membrane lipoprotein: direct
- AT2G23120, Late embryogenesis abundant protein, group 6: direct
- AGP17 (AT2G23130), arabinogalactan protein 17: direct
- CYP96A1 (AT2G23180), cytochrome P450, family 96, subfamily A, polypeptide 1: direct
- CYP81D7 (AT2G23190), cytochrome P450, family 81, subfamily D, polypeptide 7: direct
- AT2G23200, Protein kinase superfamily protein: direct
- PAB4 (AT2G23350), poly(A) binding protein 4: direct
- AT2G23360, filament-like protein (DUF869): direct
- NAPRT2 (AT2G23420), nicotinate phosphoribosyltransferase 2: direct
- AT2G23450, Protein kinase superfamily protein: direct
- XLG1 (AT2G23460), extra-large G-protein 1: direct
- AT2G24030, zinc ion binding / nucleic acid binding protein: direct
- AT2G24040, Low temperature and salt responsive protein family: direct
- AT2G24170, Endomembrane protein 70 protein family: direct
- AT2G24240, BTB/POZ domain with WD40/YVTN repeat-like protein: direct
- AT2G24285, zinc finger, C3HC4 type (RING finger) family protein: direct
- AT2G24290, ubiquitin-associated protein (DUF1068): direct
- AT2G24300, Calmodulin-binding protein: direct
- AT2G24880, Plant self-incompatibility protein S1 family: direct
- AT2G24890, pseudo: direct
- AT2G25052: direct
- ENODL14 (AT2G25060), early nodulin-like protein 14: direct
- AT2G25070, Protein phosphatase 2C family protein: direct
- AT2G25460, EEIG1/EHBP1 protein amino-terminal domain protein: direct
- EBF1 (AT2G25490), EIN3-binding F box protein 1: direct
- AT2G25500, Inosine triphosphate pyrophosphatase family protein: direct
- AT2G25737, Sulfite exporter TauE/SafE family protein: direct
- AT2G25910, 3'-5' exonuclease domain-containing protein / K homology domain-containing protein / KH domain-containing protein: direct
- AT2G25920, pollen-specific LRR extensin-like protein: direct
- ELF3 (AT2G25930), hydroxyproline-rich glycoprotein family protein: direct
- ER (AT2G26330), enhancer of rudimentary protein: direct
- AT2G26340, uncharacterized protein: direct
- PDE135 (AT2G26510), Xanthine/uracil permease family protein: direct
- AT2G26511: direct
- AT2G26520, uncharacterized protein: direct
- AR781 (AT2G26530), AR781, pheromone receptor-like protein (DUF1645): direct
- HEMD (AT2G26540), uroporphyrinogen-III synthase family protein: direct
- OTLD1 (AT2G27350), OTU-like cysteine protease family protein: direct
- AT2G27360, GDSL-like Lipase/Acylhydrolase superfamily protein: direct
- FD3 (AT2G27510), ferredoxin 3: direct
- AT2G27520, F-box and associated interaction domains-containing protein: direct
- AT2G27650, Ubiquitin carboxyl-terminal hydrolase-related protein: direct
- AT2G27660, Cysteine/Histidine-rich C1 domain family protein: direct
- AT2G27670, hypothetical protein (Domain of unknown function DUF220): direct
- NAT12 (AT2G27810), nucleobase-ascorbate transporter 12: direct
- PD1 (AT2G27820), prephenate dehydratase 1: direct
- AT2G27830, uncharacterized protein: direct
- HDT4 (AT2G27840), histone deacetylase-related / HD-like protein: direct
- AT2G28200, C2H2-type zinc finger family protein: direct
- ARF10 (AT2G28350), auxin response factor 10: direct
- AT2G28360, SIT4 phosphatase-associated family protein: direct
- VHA-A1 (AT2G28520), vacuolar proton ATPase A1: direct
- PRS (AT2G28610), Homeodomain-like superfamily protein: direct
- AT2G28620, P-loop containing nucleoside triphosphate hydrolases superfamily protein: direct
- EXO70H5 (AT2G28640), exocyst subunit exo70 family protein H5: direct
- EXO70H8 (AT2G28650), exocyst subunit exo70 family protein H8: direct
- AT2G28660, Chloroplast-targeted copper chaperone protein: direct
- AT2G28671, uncharacterized protein: direct
- AT2G28725, forkhead box protein G1: direct
- AT2G28730, tRNA-Cys: direct
- HIS4 (AT2G28740), histone H4: direct
- AT2G28920, RING/U-box superfamily protein: direct
- PK1B (AT2G28930), protein kinase 1B: direct
- AT2G28940, Protein kinase superfamily protein: direct
- EXPA6 (AT2G28950), expansin A6: direct
- ftsh3 (AT2G29080), FTSH protease 3: direct
- CYP707A2 (AT2G29090), cytochrome P450, family 707, subfamily A, polypeptide 2: direct
- AT2G29263, uncharacterized protein: direct
- AT2G29290, NAD(P)-binding Rossmann-fold superfamily protein: direct
- TRI (AT2G29330), tropinone reductase: direct
- AT2G29340, NAD-dependent epimerase/dehydratase family protein: direct
- SAG13 (AT2G29350), senescence-associated gene 13: direct
- PHT4;1 (AT2G29650), phosphate transporter 4;1: direct
- AT2G29654, uncharacterized protein: direct
- ELF4-L1 (AT2G29950), ELF4-like 1: direct
- CYP5 (AT2G29960), cyclophilin 5: direct
- AT2G30060, Pleckstrin homology (PH) domain superfamily protein: direct
- KT1 (AT2G30070), potassium transporter 1: direct
- AT2G30300, Major facilitator superfamily protein: direct
- AT2G30310, GDSL-like Lipase/Acylhydrolase family protein: direct
- TCL2 (AT2G30424), Homeodomain-like superfamily protein: direct
- C4H (AT2G30490), cinnamate-4-hydroxylase: direct
- NET4B (AT2G30500), Kinase interacting (KIP1-like) family protein: direct
- DRIP2 (AT2G30580), DREB2A-interacting protein 2: direct
- WRKY21 (AT2G30590), WRKY DNA-binding protein 21: direct
- AT2G30990, arginine N-methyltransferase, putative (DUF688): direct
- AT2G31005, uncharacterized protein: direct
- AT2G31150, ATP binding / ATPase: direct
- LSH3 (AT2G31160), LIGHT-DEPENDENT SHORT HYPOCOTYLS-like protein (DUF640): direct
- ERF15 (AT2G31230), ethylene-responsive element binding factor 15: direct
- PARP1 (AT2G31320), poly(ADP-ribose) polymerase 2: direct
- AT2G31335, uncharacterized protein: direct
- GLX2-5 (AT2G31350), glyoxalase 2-5: direct
- ADS2 (AT2G31360), 16:0delta9 desaturase 2: direct
- AT2G31390, pfkB-like carbohydrate kinase family protein: direct
- GUN1 (AT2G31400), s uncoupled 1: direct
- AT2G31790, UDP-Glycosyltransferase superfamily protein: direct
- AT2G32090, Lactoylglutathione lyase / glyoxalase I family protein: direct
- OFP16 (AT2G32100), ovate family protein 16: direct
- MAPKKK17 (AT2G32510), mitogen-activated protein kinase kinase kinase 17: direct
- SUMO5 (AT2G32765), small ubiquitinrelated modifier 5: direct
- PAP13 (AT2G32770), purple acid phosphatase 13: direct
- AT2G33170, Leucine-rich repeat receptor-like protein kinase family protein: direct
- AT2G33175, uncharacterized protein: direct
- AT2G33180, uncharacterized protein: direct
- AT2G33190, F-box only protein (DUF295): direct
- AT2G33360, cadherin EGF LAG seven-pass G-type receptor, putative (DUF3527): direct
- AT2G33430: direct
- AT2G33435, RNA-binding (RRM/RBD/RNP motifs) family protein: direct
- BBX12 (AT2G33500), B-box type zinc finger protein with CCT domain-containing protein: direct
- AT2G33509: direct
- AT2G33510, ATP-dependent RNA helicase: direct
- AT2G34050, ATP synthase F1 complex assembly factor: direct
- AT2G34060, Peroxidase superfamily protein: direct
- PID (AT2G34650), Protein kinase superfamily protein: direct
- AT2G34655, uncharacterized protein: direct
- ABCC2 (AT2G34660), multidrug resistance-associated protein 2: direct
- KUP11 (AT2G35060), K+ uptake permease 11: direct
- AT2G35070, uncharacterized protein: direct
- ERF38 (AT2G35700), ERF family protein 38: direct
- AT2G35900, Mal d 1-associated protein: direct
- AT2G35910, RING/U-box superfamily protein: direct
- AT2G35920, RNA helicase family protein: direct
- PUB23 (AT2G35930), plant U-box 23: direct
- EDA12 (AT2G35950), embryo sac development arrest 12: direct
- AT2G36300, Integral membrane Yip1 family protein: direct
- FACE2 (AT2G36305), farnesylated protein-converting enzyme 2: direct
- AT2G36570, Leucine-rich repeat protein kinase family protein: direct
- AT2G36571: direct
- AT2G36580, Pyruvate kinase family protein: direct
- SWC2 (AT2G36740), DNA binding protein SWC2: direct
- DOGT1 (AT2G36800), don-glucosyltransferase 1: direct
- AT2G36810, ARM repeat superfamily protein: direct
- AT2G36885, translation initiation factor: direct
- AT2G36950, Heavy metal transport/detoxification superfamily protein: direct
- TKI1 (AT2G36960), TSL-kinase interacting protein 1: direct
- PIP2B (AT2G37170), plasma membrane intrinsic protein 2: direct
- RD28 (AT2G37180), Aquaporin-like superfamily protein: direct
- MAKR3 (AT2G37380), membrane-associated kinase regulator: direct
- SLT1 (AT2G37570), HSP20-like chaperones superfamily protein: direct
- AT2G37900, Major facilitator superfamily protein: direct
- AT2G37910, cation/hydrogen exchanger, putative (CHX21): direct
- AUX1 (AT2G38120), Transmembrane amino acid transporter family protein: direct
- ATMAK3 (AT2G38130), Acyl-CoA N-acyltransferases (NAT) superfamily protein: direct
- AT2G38304: direct
- PYL4 (AT2G38310), PYR1-like 4: direct
- AT2G38450, Sel1 repeat protein: direct
- IREG1 (AT2G38460), iron regulated 1: direct
- AT2G38730, Cyclophilin-like peptidyl-prolyl cis-trans isomerase family protein: direct
- AT2G38740, Haloacid dehalogenase-like hydrolase (HAD) superfamily protein: direct
- ANNAT4 (AT2G38750), annexin 4: direct
- AT2G39170, MEF2BNB-like protein: direct
- MIR160a (AT2G39175), ncRNA: direct
- AT2G39260, regulator of nonsense transcripts UPF2: direct
- AT2G39270, P-loop containing nucleoside triphosphate hydrolases superfamily protein: direct
- TRM18 (AT2G39435), Phosphatidylinositol N-acetyglucosaminlytransferase subunit P-like protein: direct
- AT2G39440, ribonuclease H2 subunit C-like protein: direct
- AT2G39710, Eukaryotic aspartyl protease family protein: direct
- RHC2A (AT2G39720), RING-H2 finger C2A: direct
- P5CS1 (AT2G39800), delta1-pyrroline-5-carboxylate synthase 1: direct
- AT2G39805, Integral membrane Yip1 family protein: direct
- AT2G39865, uncharacterized protein: direct
- AT2G39870, uncharacterized protein: direct
- PYL6 (AT2G40330), PYR1-like 6: direct
- DREB2C (AT2G40340), Integrase-type DNA-binding superfamily protein: direct
- AT2G40600, appr-1-p processing enzyme family protein: direct
- EXPA8 (AT2G40610), expansin A8: direct
- AT2G40660, Nucleic acid-binding, OB-fold-like protein: direct
- RR16 (AT2G40670), response regulator 16: direct
- CYP98A3 (AT2G40890), cytochrome P450, family 98, subfamily A, polypeptide 3: direct
- UMAMIT11 (AT2G40900), nodulin MtN21 /EamA-like transporter family protein: direct
- ERS1 (AT2G40940), ethylene response sensor 1: direct
- BZIP17 (AT2G40950), Basic-leucine zipper (bZIP) transcription factor family protein: direct
- AT2G41000, Chaperone DnaJ-domain superfamily protein: direct
- CAMBP25 (AT2G41010), calmodulin (CAM)-binding protein of 25 kDa: direct
- AT2G41170, F-box family protein: direct
- AT2G41178, ncRNA: direct
- BHLH100 (AT2G41240), basic helix-loop-helix protein 100: direct
- AT2G41250, Haloacid dehalogenase-like hydrolase (HAD) superfamily protein: direct
- M10 (AT2G41280), late embryogenesis abundant protein (M10) / LEA protein M10: direct
- RR3 (AT2G41310), response regulator 3: direct
- BOP2 (AT2G41370), Ankyrin repeat family protein / BTB/POZ domain-containing protein: direct
- AT2G41745, pseudo: direct
- AT2G41750, DTW domain-containing protein: direct
- AT2G41810, imidazolonepropionase (Protein of unknown function, DUF642): direct
- AT2G41820, Leucine-rich repeat protein kinase family protein: direct
- ZFP8 (AT2G41940), zinc finger protein 8: direct
- AT2G41945, uncharacterized protein: direct
- AT2G41950, DNA-directed RNA polymerase subunit beta: direct
- LCR51 (AT2G41997), low-molecular-weight cysteine-rich 51: direct
- AT2G42020, tRNA-Ser: direct
- AT2G42030, RING/U-box superfamily protein: direct
- AT2G42190, rho GTPase-activating gacO-like protein: direct
- LBD16 (AT2G42430), lateral organ boundaries-domain 16: direct
- COR15A (AT2G42540), cold-regulated 15a: direct
- PAR1 (AT2G42870), phy rapidly regulated 1: direct
- MPK20 (AT2G42880), MAP kinase 20: direct
- ATPMEPCRD (AT2G43050), Plant invertase/pectin methylesterase inhibitor superfamily: direct
- AT2G43240, Nucleotide-sugar transporter family protein: direct
- AT2G43250, uncharacterized protein: direct
- MSS3 (AT2G43290), Calcium-binding EF-hand family protein: direct
- AT2G43300, tRNA-Thr: direct
- AT2G43310, Ribosomal L18p/L5e family protein: direct
- AT2G43320, S-adenosyl-L-methionine-dependent methyltransferases superfamily protein: direct
- INT1 (AT2G43330), inositol transporter 1: direct
- ETFQO (AT2G43400), electron-transfer flavoprotein:ubiquinone oxidoreductase: direct
- AT2G43560, FKBP-like peptidyl-prolyl cis-trans isomerase family protein: direct
- CHI (AT2G43570), chitinase: direct
- COS1 (AT2G44050), 6,7-dimethyl-8-ribityllumazine synthase / DMRL synthase / lumazine synthase / riboflavin synthase: direct
- AT2G44060, Late embryogenesis abundant protein, group 2: direct
- AT2G44065, Ribosomal protein L2 family: direct
- PEN2 (AT2G44490), Glycosyl hydrolase superfamily protein: direct
- AT2G44581, RING/U-box superfamily protein: direct
- AT2G44600, uncharacterized protein: direct
- RAB6A (AT2G44610), Ras-related small GTP-binding family protein: direct
- AT2G44760, dihydroorotate dehydrogenase (DUF3598): direct
- AT2G44770, ELMO/CED-12 family protein: direct
- HB4 (AT2G44910), homeobox-leucine zipper protein 4: direct
- AT2G44920, Tetratricopeptide repeat (TPR)-like superfamily protein: direct
- GATA2 (AT2G45050), GATA transcription factor 2: direct
- AT2G45060, alanine-tRNA ligase: direct
- SEC61 BETA (AT2G45070), Preprotein translocase Sec, Sec61-beta subunit protein: direct
- AT2G45120, C2H2-like zinc finger protein: direct
- AT2G45126: direct
- GOS12 (AT2G45200), golgi snare 12: direct
- AT2G45290, Transketolase: direct
- AT2G45300, RNA 3'-terminal phosphate cyclase/enolpyruvate transferase, alpha/beta: direct
- CYP76C3 (AT2G45580), cytochrome P450, family 76, subfamily C, polypeptide 3: direct
- AT2G45590, Protein kinase superfamily protein: direct
- AGL20 (AT2G45660), AGAMOUS-like 20: direct
- AT2G45670, calcineurin B subunit-like protein: direct
- AT2G45685, ncRNA: direct
- SSE1 (AT2G45690), shrunken seed protein (SSE1): direct
- TRM13 (AT2G45900), Phosphatidylinositol N-acetyglucosaminlytransferase subunit P-like protein: direct
- BPS2 (AT2G46080), BPS1-like protein: direct
- LCBK2 (AT2G46090), Diacylglycerol kinase family protein: direct
- JAR1 (AT2G46370), Auxin-responsive GH3 family protein: direct
- CPC (AT2G46410), Homeodomain-like superfamily protein: direct
- AT2G46420, helicase with zinc finger protein: direct
- RS31a (AT2G46610), RNA-binding (RRM/RBD/RNP motifs) family protein: direct
- AT2G46620, P-loop containing nucleoside triphosphate hydrolases superfamily protein: direct
- DUF4 (AT2G46840), hypothetical protein (DOMAIN OF UNKNOWN FUNCTION 724 4): direct
- AT2G46940, fold protein: direct
- CYP709B2 (AT2G46950), cytochrome P450, family 709, subfamily B, polypeptide 2: direct
- CYP709B1 (AT2G46960), cytochrome P450, family 709, subfamily B, polypeptide 1: direct
- BOR1 (AT2G47160), HCO3- transporter family: direct
- ARF1A1C (AT2G47170), Ras-related small GTP-binding family protein: direct
- DUF6 (AT2G47230), agenet domain protein (DOMAIN OF UNKNOWN FUNCTION 724 6): direct
- LACS1 (AT2G47240), AMP-dependent synthetase and ligase family protein: direct
- AT2G47250, RNA helicase family protein: direct
- WRKY23 (AT2G47260), WRKY DNA-binding protein 23: direct
- UPB1 (AT2G47270), transcription factor UPBEAT protein: direct
- AT2G47440, Tetratricopeptide repeat (TPR)-like superfamily protein: direct
- CAO (AT2G47450), chloroplast signal recognition particle component (CAO): direct
- MYB12 (AT2G47460), myb domain protein 12: direct
- UNE5 (AT2G47470), thioredoxin family protein: direct
- AT2G47570, 60S ribosomal protein L18: direct
- KIN10 (AT3G01090), SNF1 kinase homolog 10: direct
- HYP1 (AT3G01100), hypothetical protein 1: direct
- MTO1 (AT3G01120), Pyridoxal phosphate (PLP)-dependent transferases superfamily protein: direct
- MYB106 (AT3G01140), myb domain protein 106: direct
- PTB1 (AT3G01150), polypyrimidine tract-binding protein 1: direct
- AT3G01270, Pectate lyase family protein: direct
- AT3G01490, Protein kinase superfamily protein: direct
- SEOR1 (AT3G01680), sieve element occlusion amino-terminus protein: direct
- AT3G01690, alpha/beta-Hydrolases superfamily protein: direct
- ROXY1 (AT3G02000), Thioredoxin superfamily protein: direct
- AT3G02010, Pentatricopeptide repeat (PPR) superfamily protein: direct
- LNG2 (AT3G02170), longifolia2: direct
- SP1L3 (AT3G02180), SPIRAL1-like3: direct
- AT3G02242, root meristem growth factor-like protein: direct
- AT3G02250, O-fucosyltransferase family protein: direct
- AT3G02460, Ypt/Rab-GAP domain of gyp1p superfamily protein: direct
- SAMDC (AT3G02470), S-adenosylmethionine decarboxylase: direct
- AT3G03160, B-cell receptor-associated-like protein: direct
- AT3G03170, uncharacterized protein: direct
- AT3G03180, Got1/Sft2-like vescicle transport protein family: direct
- AT3G03210, Pmr5/Cas1p GDSL/SGNH-like acyl-esterase family protein: direct
- AT3G03430, Calcium-binding EF-hand family protein: direct
- AT3G03440, ARM repeat superfamily protein: direct
- AT3G04450, Homeodomain-like superfamily protein: direct
- PEX12 (AT3G04460), peroxin-12: direct
- LSH2 (AT3G04510), LIGHT-DEPENDENT SHORT HYPOCOTYLS-like protein (DUF640): direct
- THA2 (AT3G04520), threonine aldolase 2: direct
- AHL19 (AT3G04570), AT-hook motif nuclear-localized protein 19: direct
- EIN4 (AT3G04580), Signal transduction histidine kinase, hybrid-type, ethylene sensor: direct
- DAN1 (AT3G04620), Alba DNA/RNA-binding protein: direct
- WDL1 (AT3G04630), WVD2-like 1: direct
- IAA16 (AT3G04730), indoleacetic acid-induced protein 16: direct
- AT3G04732: direct
- AT3G04860, hypothetical protein (DUF868): direct
- ZDS (AT3G04870), zeta-carotene desaturase: direct
- WNK1 (AT3G04910), with no lysine (K) kinase 1: direct
- AT3G04920, Ribosomal protein S24e family protein: direct
- AT3G05155, Major facilitator superfamily protein: direct
- AT3G05160, Major facilitator superfamily protein: direct
- AT3G05193: direct
- ATL6 (AT3G05200), RING/U-box superfamily protein: direct
- ERCC1 (AT3G05210), nucleotide repair protein: direct
- AT3G05220, Heavy metal transport/detoxification superfamily protein: direct
- AT3G05230, Signal peptidase subunit: direct
- RAD9 (AT3G05480), cell cycle checkpoint control protein family: direct
- RALFL22 (AT3G05490), ralf-like 22: direct
- AT3G05540, Methionine sulfoxide reductase (MSS4-like) family protein: direct
- AT3G05545, RING/U-box superfamily protein: direct
- AT3G05700, Drought-responsive family protein: direct
- SYP43 (AT3G05710), syntaxin of plants 43: direct
- AIF1 (AT3G05800), AtBS1(activation-tagged BRI1 suppressor 1)-interacting factor 1: direct
- AT3G05810, IGR motif protein: direct
- AT3G05835, tRNA-Ile: direct
- ATSK12 (AT3G05840), Protein kinase superfamily protein: direct
- AT3G05980, uncharacterized protein: direct
- AT3G05990, Leucine-rich repeat (LRR) family protein: direct
- AT3G06150, cytochrome P450 family protein: direct
- AT3G06160, AP2/B3-like transcriptional factor family protein: direct
- AT3G06410, Zinc finger C-x8-C-x5-C-x3-H type family protein: direct
- ATG8H (AT3G06420), Ubiquitin-like superfamily protein: direct
- A/N-InvC (AT3G06500), Plant neutral invertase family protein: direct
- SFR2 (AT3G06510), Glycosyl hydrolase superfamily protein: direct
- AT3G06520, agenet domain-containing protein: direct
- AT3G06640, PAS domain-containing protein tyrosine kinase family protein: direct
- MUG5 (AT3G06940), pseudo: direct
- AT3G06950, Pseudouridine synthase family protein: direct
- PDE320 (AT3G06960), pigment defective 320: direct
- AT3G06990, Cysteine/Histidine-rich C1 domain family protein: direct
- AT3G07000, Cysteine/Histidine-rich C1 domain family protein: direct
- AT3G07340, basic helix-loop-helix (bHLH) DNA-binding superfamily protein: direct
- AT3G07350, sulfate/thiosulfate import ATP-binding protein, putative (DUF506): direct
- AT3G07750, 3'-5'-exoribonuclease family protein: direct
- AT3G07760, Sterile alpha motif (SAM) domain-containing protein: direct
- AT3G08030, DNA-directed RNA polymerase subunit beta (Protein of unknown function, DUF642): direct
- FRD3 (AT3G08040), MATE efflux family protein: direct
- AAC1 (AT3G08580), ADP/ATP carrier 1: direct
- iPGAM2 (AT3G08590), Phosphoglycerate mutase, 2,3-bisphosphoglycerate-independent: direct
- PK1 (AT3G08730), protein-serine kinase 1: direct
- AT3G08740, elongation factor P (EF-P) family protein: direct
- AT3G08820, Pentatricopeptide repeat (PPR) superfamily protein: direct
- ATERDJ3A (AT3G08970), DNAJ heat shock N-terminal domain-containing protein: direct
- AT3G09380, MIP18 family protein: direct
- MT2A (AT3G09390), metallothionein 2A: direct
- PLL3 (AT3G09400), pol-like 3: direct
- AT3G09595, tRNA-Ser: direct
- RVE8 (AT3G09600), Homeodomain-like superfamily protein: direct
- AT3G09975: direct
- AT3G09980, ankyrin repeat 30A-like protein (DUF662): direct
- AT3G09990, Nucleoside transporter family protein: direct
- NAC050 (AT3G10480), NAC domain containing protein 50: direct
- NAC052 (AT3G10490), NAC domain containing protein 52: direct
- AT3G10720, Plant invertase/pectin methylesterase inhibitor superfamily: direct
- SUN2 (AT3G10730), SAD1/UNC-84 domain protein 2: direct
- AT3G10760, Homeodomain-like superfamily protein: direct
- AT3G10770, Single-stranded nucleic acid binding R3H protein: direct
- AT3G10840, alpha/beta-Hydrolases superfamily protein: direct
- AT3G10845, RNA-binding (RRM/RBD/RNP motifs) family protein: direct
- AT3G10970, Haloacid dehalogenase-like hydrolase (HAD) superfamily protein: direct
- AT3G10974, uncharacterized protein: direct
- AT3G11405, uncharacterized protein: direct
- PP2CA (AT3G11410), protein phosphatase 2CA: direct
- AT3G11690, uncharacterized protein: direct
- FLA18 (AT3G11700), FASCICLIN-like arabinogalactan protein 18 precursor: direct
- AT3G11850, myosin-binding protein (Protein of unknown function, DUF593): direct
- AT3G11860, sterile alpha motif (SAM) domain protein: direct
- FAD2 (AT3G12120), fatty acid desaturase 2: direct
- AT3G12130, KH domain-containing protein / zinc finger (CCCH type) family protein: direct
- AT3G12150, alpha/beta hydrolase family protein: direct
- AT3G12835, uncharacterized protein: direct
- AT3G12915, Ribosomal protein S5/Elongation factor G/III/V family protein: direct
- BRG3 (AT3G12920), SBP (S-ribonuclease binding protein) family protein: direct
- AT3G12965, ncRNA: direct
- AT3G12970, serine/arginine repetitive matrix-like protein: direct
- AT3G12977, NAC (No Apical Meristem) domain transcriptional regulator superfamily protein: direct
- HAC5 (AT3G12980), histone acetyltransferase of the CBP family 5: direct
- AT3G13560, O-Glycosyl hydrolases family 17 protein: direct
- SCL30A (AT3G13570), SC35-like splicing factor 30A: direct
- AT3G13580, Ribosomal protein L30/L7 family protein: direct
- AT3G13686: direct
- AT3G13690, kinase with adenine nucleotide alpha hydrolases-like domain-containing protein: direct
- PRA1.F4 (AT3G13710), prenylated RAB acceptor 1.F4: direct
- RHD3 (AT3G13870), Root hair defective 3 GTP-binding protein (RHD3): direct
- AT3G13880, Tetratricopeptide repeat (TPR)-like superfamily protein: direct
- GRF5 (AT3G13960), growth-regulating factor 5: direct
- RSH2 (AT3G14050), RELA/SPOT homolog 2: direct
- LSM1B (AT3G14080), Small nuclear ribonucleoprotein family protein: direct
- EXO70D3 (AT3G14090), exocyst subunit exo70 family protein D3: direct
- AT3G14100, RNA-binding (RRM/RBD/RNP motifs) family protein: direct
- CYP72A10 (AT3G14640), cytochrome P450, family 72, subfamily A, polypeptide 10: direct
- CYP72A11 (AT3G14650), cytochrome P450, family 72, subfamily A, polypeptide 11: direct
- CYP72A15 (AT3G14690), cytochrome P450, family 72, subfamily A, polypeptide 15: direct
- MPK19 (AT3G14720), MAP kinase 19: direct
- MSL5 (AT3G14810), mechanosensitive channel of small conductance-like 5: direct
- AT3G14870, hypothetical protein (DUF641): direct
- ROS4 (AT3G14980), Acyl-CoA N-acyltransferase with RING/FYVE/PHD-type zinc finger protein: direct
- DJ1A (AT3G14990), Class I glutamine amidotransferase-like superfamily protein: direct
- HCF243 (AT3G15095), Serine/Threonine-kinase pakA-like protein: direct
- AT3G15110, uncharacterized protein: direct
- AT3G15200, Tetratricopeptide repeat (TPR)-like superfamily protein: direct
- ERF4 (AT3G15210), ethylene responsive element binding factor 4: direct
- PPI2 (AT3G15340), proton pump interactor 2: direct
- AT3G15350, Core-2/I-branching beta-1,6-N-acetylglucosaminyltransferase family protein: direct
- AT3G15420, Transcription factor TFIIIC, tau55-related protein: direct
- AT3G15430, Regulator of chromosome condensation (RCC1) family protein: direct
- AT3G15750, Essential protein Yae1, N-terminal: direct
- AT3G15760, cytochrome P450 family protein: direct
- AT3G15780, uncharacterized protein: direct
- MBD11 (AT3G15790), methyl-CPG-binding domain 11: direct
- AT3G16070, LOW protein: ATP-dependent RNA helicase-like protein: direct
- AT3G16080, Zinc-binding ribosomal protein family protein: direct
- RALF23 (AT3G16570), rapid alkalinization factor 23: direct
- COBL8 (AT3G16860), COBRA-like protein 8 precursor: direct
- GATA17 (AT3G16870), GATA transcription factor 17: direct
- TAS3 (AT3G17185), ncRNA: direct
- AT3G17200, pseudo: direct
- UPL6 (AT3G17205), ubiquitin protein ligase 6: direct
- AT3G17680, Kinase interacting (KIP1-like) family protein: direct
- CNGC19 (AT3G17690), cyclic nucleotide gated channel 19: direct
- CNBT1 (AT3G17700), cyclic nucleotide-binding transporter 1: direct
- NAC057 (AT3G17730), NAC domain containing protein 57: direct
- AT3G17740, uncharacterized protein: direct
- GLN1.3 (AT3G17820), glutamine synthetase 1.3: direct
- AT3G17830, Molecular chaperone Hsp40/DnaJ family protein: direct
- ASPG1 (AT3G18490), Eukaryotic aspartyl protease family protein: direct
- AT3G18500, DNAse I-like superfamily protein: direct
- AT3G18930, RING/U-box superfamily protein: direct
- AT3G18940, clast3-like protein: direct
- MEF20 (AT3G18970), mitochondrial editing factor 20: direct
- ETP1 (AT3G18980), EIN2 targeting protein1: direct
- AT3G19002, ncRNA: direct
- AT3G19010, 2-oxoglutarate (2OG) and Fe(II)-dependent oxygenase superfamily protein: direct
- AT3G19020, Leucine-rich repeat (LRR) family protein: direct
- AT3G19030, transcription initiation factor TFIID subunit 1b-like protein: direct
- AT3G19035, uncharacterized protein: direct
- RBP47B (AT3G19130), RNA-binding protein 47B: direct
- DNF (AT3G19140), RING/U-box superfamily protein: direct
- PARC6 (AT3G19180), plastid division protein: direct
- AT3G19184, AP2/B3-like transcriptional factor family protein: direct
- ATG2 (AT3G19190), metallopeptidase M24 family protein: direct
- AT3G19790, uncharacterized protein: direct
- AT3G19800, E3 ubiquitin-protein ligase, putative (DUF177): direct
- AT3G19810, BTB/POZ domain protein, putative (DUF177): direct
- DWF1 (AT3G19820), cell elongation protein / DWARF1 / DIMINUTO (DIM): direct
- NTMC2T5.2 (AT3G19830), Calcium-dependent lipid-binding (CaLB domain) family protein: direct
- bHLH121 (AT3G19860), basic helix-loop-helix (bHLH) DNA-binding superfamily protein: direct
- AT3G19870, AP-5 complex subunit beta-like protein: direct
- AT3G20010, SNF2 domain-containing protein / helicase domain-containing protein / zinc finger protein-like protein: direct
- AT3G20015, Eukaryotic aspartyl protease family protein: direct
- CYP705A15 (AT3G20080), cytochrome P450, family 705, subfamily A, polypeptide 15: direct
- AT3G20085, pseudo: direct
- CPK9 (AT3G20410), calmodulin-domain protein kinase 9: direct
- RTL2 (AT3G20420), RNAse THREE-like protein 2: direct
- UBP14 (AT3G20630), ubiquitin-specific protease 14: direct
- AT3G20640, basic helix-loop-helix (bHLH) DNA-binding superfamily protein: direct
- AT3G20650, mRNA capping enzyme family protein: direct
- AT3G20655, tRNA-Arg: direct
- OCT4 (AT3G20660), organic cation/carnitine transporter4: direct
- HTA13 (AT3G20670), histone H2A 13: direct
- AT3G20720, amino-terminal region of chorein: direct
- AT3G21320, EARLY FLOWERING protein: direct
- AT3G21400, dynein beta chain, ciliary protein: direct
- AT3G21410, F-box and associated interaction domains-containing protein: direct
- BBX31 (AT3G21890), B-box type zinc finger family protein: direct
- AT3G21900, Receptor-like protein kinase-related family protein: direct
- AT3G22121, ncRNA: direct
- AT3G22133, pseudo: direct
- AT3G22150, Tetratricopeptide repeat (TPR)-like superfamily protein: direct
- AT3G22810, auxin canalization protein (DUF828): direct
- CLL1 (AT3G22820), allergen-like protein: direct
- ELIP1 (AT3G22840), Chlorophyll A-B binding family protein: direct
- AT3G22845, emp24/gp25L/p24 family/GOLD family protein: direct
- AT3G22920, Cyclophilin-like peptidyl-prolyl cis-trans isomerase family protein: direct
- CIPK7 (AT3G23000), CBL-interacting protein kinase 7: direct
- AT3G23170, uncharacterized protein: direct
- AT3G23171: direct
- AT3G23172, uncharacterized protein: direct
- bHLH34 (AT3G23210), basic helix-loop-helix (bHLH) DNA-binding superfamily protein: direct
- EDA6 (AT3G23440), embryo sac development arrest 6: direct
- AT3G24180, Beta-glucosidase, GBA2 type family protein: direct
- AT3G24190, Protein kinase superfamily protein: direct
- AT3G24480, Leucine-rich repeat (LRR) family protein: direct
- ALDH2C4 (AT3G24503), aldehyde dehydrogenase 2C4: direct
- AT3G24506, uncharacterized protein: direct
- IDL1 (AT3G25655), inflorescence deficient in abscission (IDA)-like 1: direct
- AT3G25660, Amidase family protein: direct
- BHLH32 (AT3G25710), basic helix-loop-helix 32: direct
- AT3G25880, NAD(P)-binding Rossmann-fold superfamily protein: direct
- AT3G26085, CAAX amino terminal protease family protein: direct
- RGS1 (AT3G26090), REGULATOR OF G-PROTEIN SIGNALING 1: direct
- CYP71B19 (AT3G26170), cytochrome P450, family 71, subfamily B, polypeptide 19: direct
- CYP71B23 (AT3G26210), cytochrome P450, family 71, subfamily B, polypeptide 23: direct
- AT3G26511: direct
- AT3G26700, Protein kinase superfamily protein: direct
- CCB1 (AT3G26710), cofactor assembly of complex C: direct
- AT3G26720, Glycosyl hydrolase family 38 protein: direct
- AT3G26730, RING/U-box superfamily protein: direct
- CCL (AT3G26740), CCR-like protein: direct
- TCP20 (AT3G27010), TEOSINTE BRANCHED 1, cycloidea, PCF (TCP)-domain family protein 20: direct
- YSL6 (AT3G27020), YELLOW STRIPE like 6: direct
- GHS1 (AT3G27160), Ribosomal protein S21 family protein: direct
- CLC-B (AT3G27170), chloride channel B: direct
- UKL2 (AT3G27190), uridine kinase-like 2: direct
- AT3G27200, Cupredoxin superfamily protein: direct
- AT3G27210, uncharacterized protein: direct
- AT3G27220, Galactose oxidase/kelch repeat superfamily protein: direct
- GTE8 (AT3G27260), global transcription factor group E8: direct
- AT3G27330, zinc finger (C3HC4-type RING finger) family protein: direct
- AT3G27340, Myb domain protein: direct
- SDH2-1 (AT3G27380), succinate dehydrogenase 2-1: direct
- AT3G27390, uncharacterized protein: direct
- KLCR2 (AT3G27960), Tetratricopeptide repeat (TPR)-like superfamily protein: direct
- AT3G27965, pseudo: direct
- UVH3 (AT3G28030), 5'-3' exonuclease family protein: direct
- AT3G28040, Leucine-rich receptor-like protein kinase family protein: direct
- UMAMIT43-psi (AT3G28060), Nodulin MtN21 /EamA-like transporter family protein: direct
- UMAMIT46 (AT3G28070), nodulin MtN21 /EamA-like transporter family protein: direct
- UMAMIT45 (AT3G28100), nodulin MtN21 /EamA-like transporter family protein: direct
- AT3G28110, pseudo: direct
- AT3G28120, uncharacterized protein: direct
- UMAMIT44 (AT3G28130), nodulin MtN21 /EamA-like transporter family protein: direct
- CSLC04 (AT3G28180), Cellulose-synthase-like C4: direct
- AT3G28685, tRNA-Ala: direct
- AT3G28690, Protein kinase superfamily protein: direct
- MYB30 (AT3G28910), myb domain protein 30: direct
- AT3G29034, uncharacterized protein: direct
- NAC3 (AT3G29035), NAC domain containing protein 3: direct
- AT3G29040, cysteine-rich repeat secretory protein, putative (DUF26): direct
- UGD2 (AT3G29360), UDP-glucose 6-dehydrogenase family protein: direct
- AT3G29647, pseudo: direct
- AT3G30170, pseudo: direct
- AT3G30300, O-fucosyltransferase family protein: direct
- UMAMIT32 (AT3G30340), nodulin MtN21 /EamA-like transporter family protein: direct
- AT3G42160, Pectin lyase-like superfamily protein: direct
- DAYSLEEPER (AT3G42170), BED zinc finger and hAT dimerization domain-containing protein DAYSLEEPER: direct
- AT3G42786, uncharacterized protein: direct
- AL3 (AT3G42790), alfin-like 3: direct
- AT3G43205, pseudo: direct
- LTPG2 (AT3G43720), Bifunctional inhibitor/lipid-transfer protein/seed storage 2S albumin superfamily protein: direct
- AT3G43722: direct
- AT3G43910, MutS2: direct
- DCL3 (AT3G43920), dicer-like 3: direct
- AT3G44100, MD-2-related lipid recognition domain-containing protein: direct
- J3 (AT3G44110), DNAJ homologue 3: direct
- NIT1 (AT3G44310), nitrilase 1: direct
- NIT3 (AT3G44320), nitrilase 3: direct
- AT3G44380, Late embryogenesis abundant (LEA) hydroxyproline-rich glycoprotein family: direct
- AT3G44390, pseudo: direct
- ADT4 (AT3G44720), arogenate dehydratase 4: direct
- PSK3 (AT3G44735), PHYTOSULFOKINE 3 PRECURSOR: direct
- AT3G44740, Class II aaRS and biotin synthetases superfamily protein: direct
- XTH31 (AT3G44990), xyloglucan endo-transglycosylase-related 8: direct
- AT3G45210, transcription initiation factor TFIID subunit (Protein of unknown function, DUF584): direct
- TET3 (AT3G45600), tetraspanin3: direct
- DOF6 (AT3G45610), Dof-type zinc finger DNA-binding family protein: direct
- AT3G45775, pseudo: direct
- PHOT1 (AT3G45780), phototropin 1: direct
- AT3G45955, tRNA-Val: direct
- ADF2 (AT3G46000), actin depolymerizing factor 2: direct
- ADF1 (AT3G46010), actin depolymerizing factor 1: direct
- AT3G46020, RNA-binding (RRM/RBD/RNP motifs) family protein: direct
- AT3G46140, Protein kinase superfamily protein: direct
- AT3G46370, Leucine-rich repeat protein kinase family protein: direct
- AT3G47210, hypothetical protein (DUF247): direct
- PLC9 (AT3G47220), phosphatidylinositol-speciwc phospholipase C9: direct
- AT3G47341, uncharacterized protein: direct
- AT3G47342, ncRNA: direct
- G3Pp1 (AT3G47420), putative glycerol-3-phosphate transporter 1: direct
- PEX11B (AT3G47430), peroxin 11B: direct
- AT3G48205, plant thionin family protein: direct
- AT3G48208, Plant thionin family protein: direct
- AT3G48237: direct
- AT3G48240, Octicosapeptide/Phox/Bem1p family protein: direct
- BIR6 (AT3G48250), Pentatricopeptide repeat (PPR) superfamily protein: direct
- BT2 (AT3G48360), BTB and TAZ domain protein 2: direct
- SPT1 (AT3G48780), serine palmitoyltransferase 1: direct
- AT3G48790, Pyridoxal phosphate (PLP)-dependent transferases superfamily protein: direct
- AT3G48980, O-glucosyltransferase rumi-like protein (DUF821): direct
- AAE3 (AT3G48990), AMP-dependent synthetase and ligase family protein: direct
- AT3G49000, RNA polymerase III subunit RPC82 family protein: direct
- AT3G49350, Ypt/Rab-GAP domain of gyp1p superfamily protein: direct
- PGL2 (AT3G49360), 6-phosphogluconolactonase 2: direct
- AT3G49410, Transcription factor IIIC, subunit 5: direct
- AT3G49420, Got1/Sft2-like vescicle transport protein family: direct
- WDR5a (AT3G49660), Transducin/WD40 repeat-like superfamily protein: direct
- AT3G49668, ncRNA: direct
- LBD38 (AT3G49940), LOB domain-containing protein 38: direct
- KICP-02 (AT3G50240), ATP binding microtubule motor family protein: direct
- AT3G50250, uncharacterized protein: direct
- AT3G50390, Transducin/WD40 repeat-like superfamily protein: direct
- AT3G50400, GDSL-like Lipase/Acylhydrolase superfamily protein: direct
- OBP1 (AT3G50410), OBF binding protein 1: direct
- AT3G50560, NAD(P)-binding Rossmann-fold superfamily protein: direct
- KRP2 (AT3G50630), KIP-related protein 2: direct
- AT3G50640, uncharacterized protein: direct
- BEH1 (AT3G50750), BES1/BZR1 homolog 1: direct
- AT3G50751: direct
- AT3G50790, esterase/lipase/thioesterase family protein: direct
- AT3G50800, uncharacterized protein: direct
- YLS2 (AT3G51430), Calcium-dependent phosphotriesterase superfamily protein: direct
- AT3G51440, Calcium-dependent phosphotriesterase superfamily protein: direct
- AT3G51450, Calcium-dependent phosphotriesterase superfamily protein: direct
- TMT3 (AT3G51490), tonoplast monosaccharide transporter3: direct
- AT3G51500, uncharacterized protein: direct
- AT3G51580, uncharacterized protein: direct
- LTP5 (AT3G51600), lipid transfer protein 5: direct
- WNK5 (AT3G51630), with no lysine (K) kinase 5: direct
